GIMAP7
Organism: Homo sapiens
Identifier: Q8NHV1
Protein name: GTPase IMAP family member 7

Regulation collected from pathway and interaction resources:
1. FOXP3 (Forkhead box protein P3) regulates transcription of GIMAP7 [HTRIdb; PMID 20554955]
2. Binding partners, no direction known: GIMAP7 [DIP, HINT; PMID 23454188]

Intercellular roles and location: intracellular